Stem girdling affects the onset of autumn senescence in aspen in interaction with metabolic signals
Stem girdling affects the onset of autumn senescence in aspen in interaction with metabolic signals. Jenna Lihavainen, et al. Physiol Plant. 2021 May;172(1):201-217. PMC8248097, F5

The effect of stem girdling on the phenylpropanoid pathway during autumn. Genes coding the enzymes and transcription factors involved in phenylpropanoid biosynthesis pathway were upregulated (colored in orange) in the leaves of girdled stem. See Table for a summary of differential gene expression and Table for statistical results of metabolite data. Metabolite data are arbitrary units, mean ± se, n = 4. DOY, the day of the year
